# glutamine deamidase
KEGG ortholog K23827
Symbol: ospI

[Pathways]
- Shigellosis (map05131)

[Networks]
- Shigella (nt06182)
- TNF signaling (nt06516)
- Shigella OspI to TNF-NFKB signaling pathway (N00944)

[References]
- Sanada T et al. The Shigella flexneri effector OspI deamidates UBC13 to dampen the inflammatory response. Nature 483:623-6 (2012) doi:10.1038/nature10894
